Thapsigargin
Mesocricetus auratus, Comparative Toxicogenomics Database, MeSH D019284

Thapsigargin results in increased phosphorylation of protein:
- EIF2S1 (PMID 25268112)

Effects on cell and tissue processes:
- [Enzymes and Coenzymes results in increased cleavage of EIF3G1 protein] inhibits the reaction [Thapsigargin results in decreased IRES-dependent viral translational initiation], in Kidney, Cell Line (PMID 25268112)
- [Thapsigargin results in increased phosphorylation of EIF2S1 protein] which results in decreased IRES-dependent viral translational initiation, in Kidney, Cell Line (PMID 25268112)
- [Thapsigargin results in increased phosphorylation of EIF2S1 protein] which results in increased negative regulation of cap-dependent translational initiation, in Kidney, Cell Line (PMID 25268112)
- [Thapsigargin results in increased phosphorylation of EIF2S1 protein] which results in increased negative regulation of translational initiation in response to stress, in Kidney, Cell Line (PMID 25268112)
